Automatic matches of the figure's words to Homo sapiens gene names (unchecked): E4F1, BMI1, MDM2, MDM4

Caption: The p53 network and metabolism. Various key components of this molecular cascade sense changes in oxygen or nutrient concentrations and ensure tissue homeostasis by regulating biomass production, bioenergetics, and redox homeostasis through multiple metabolic pathways. Perturbations of this complex network contribute to aging, metabolic disorders, and cancer progression.
Paper: The p53 Pathway and Metabolism: The Tree That Hides the Forest. Airelle Lahalle, et al. Cancers (Basel). 2021 Jan;13(1):133. PMC7796211, Figure 1
Pathway figure: P53 network and metabolism
